Kinetic measurements of one enzymatic reaction
Plasmodium vivax: glycine hydroxymethyltransferase (EC 2.1.2.1), A5K8L9. Source: Serine hydroxymethyltransferase from Plasmodium vivax is different in substrate specificity from its homologues (PMID 19549189).
  forward direction; Kd(L-Serine) 0.00011 ± 1e-06 M, concentration(L-Serine) 5e-05 to 0.0018 M, concentration(PvSHMT) 3.5e-05 M

Reaction: L-Serine + PvSHMT <-> Enzyme-ligand complex (SABIO-RK)